Relations of Homo sapiens NAPG in Comparative Toxicogenomics Database, through Pathway Commons
This database curates links between chemicals and genes. Its gene-to-gene pairs are inferred by rule, often only because both genes are linked to the same chemical, so the cited papers may not show a direct effect.

NAPG has its expression controlled by INS [PMID 28628672]; NOG [PMID 27188386].
NAPG has its state changed by ABCC1 [PMID 12018890, 23052202, 26598702]; AQP9 [PMID 15336539, 16968895, 19100828, 23563754, 25953102, 26598702]; CSF3 [PMID 22940758, 26598702]; SLC2A1 [PMID 17064664, 26598702].
NAPG is affected by (-)-epigallocatechin 3-gallate [PMID 22079256]; 3-isobutyl-1-methyl-7H-xanthine [PMID 28628672]; 4,4'-sulfonyldiphenol [PMID 34186270]; Arsenic Trioxide [PMID 26598702]; CGP 52608 [PMID 28238834]; FR900359 [PMID 37730182]; Resveratrol [PMID 23557933]; atrazine [PMID 22378314]; benzo[a]pyrene [PMID 21632981, 21715664, 22228805, 26238291, 27901495]; bisphenol A [PMID 34186270]; bisphenol F [PMID 28628672]; caffeine [PMID 35688186]; copper(II) sulfate [PMID 19549813]; cyclosporin A [PMID 20106945]; dexamethasone [PMID 28628672]; dicrotophos [PMID 28302478]; dorsomorphin [PMID 27188386]; doxorubicin [PMID 29803840]; indometacin [PMID 28628672]; ivermectin [PMID 32959892]; methylmercury chloride [PMID 28001369]; methylparaben [PMID 31745603]; microcystin RR [PMID 19111056]; nickel atom [PMID 25583101]; potassium chromate [PMID 22079256].
NAPG is affected by urethane [PMID 28818685]; valproic acid [PMID 23179753, 26272509, 27188386, 28001369, 29154799]; vorinostat [PMID 27188386].
NAPG is in a complex with RORA.